The Secretory Carrier-Associated Membrane Protein (SCAMP) Family (TC 8.A.103)
============================================================

Transporter Classification Database family. Class 8: Accessory Factors Involved in Transport; subclass 8.A: Auxiliary transport proteins.

The Secretory Carrier-Associated Membrane Protein (SCAMP) Family SCAMPs are in a family of highly related products of distinct genes, but SCAMP1, SCAMP2 and SCAMP3 largely colocalize at vesicle fusion sites (Singleton et al. 1997). The mammalian (Na+,K+/H+ exchanger, NHE7, resides chiefly in the trans-Golgi network (TGN) and post-Golgi vesicles where it contributes to organellar pH homeostasis (Lin et al. 2005). SCAMPs 1-4 are ubiquitously expressed and are major components of the eukaryotic cell surface recycling system. Castle and Castle 2005 found that different SCAMPs function along distinct pathways and behave like mobile trafficking machineries. In plants, SCAMPs influence accumulation of secondary cell wall components, including polysaccharides and phenolic compounds, in the woody tissues of tree stems (Obudulu et al. 2018).